Curated chemical-gene interactions, Comparative Toxicogenomics Database
Organism: Caenorhabditis elegans

Interactions in context:
- the compound inhibits the reaction [GAS-1 gene mutant form affects the localization of DAF-16 protein] (PMID 15888316)
- the compound inhibits the reaction [MEV-1 gene mutant form affects the localization of DAF-16 protein] (PMID 15888316)

Effects on cell and tissue processes:
- the compound inhibits the reaction [bisphenol A results in increased apoptotic process], in Germ Cells (PMID 31852725)
- the compound inhibits the reaction [[bisphenol A affects meiotic cell cycle process] which affects meiotic DNA repair synthesis], in Germ Cells (PMID 31852725)
- the compound inhibits the reaction [bisphenol A affects mitotic cell cycle process], in Embryo, Nonmammalian (PMID 31852725)
- the compound inhibits the reaction [bisphenol A affects mitotic metaphase plate congression], in Embryo, Nonmammalian (PMID 31852725)
- the compound inhibits the reaction [bisphenol A affects regulation of brood size] (PMID 31852725)
- the compound inhibits the reaction [bisphenol A affects regulation of mitochondrial membrane potential], in Gonads, Mitochondria (PMID 31852725)

Compound: coenzyme Q10 (MeSH C024989)
